TIF5 (SGD:S000006245)
Organism: Saccharomyces cerevisiae S288C
Type: Gene Ontology causal activity model

Annotated activities:
- TIF5 has GDP-dissociation inhibitor activity [direct assay, mutant phenotype: PMID 20485439]
- TIF5 has GTPase activator activity; input eukaryotic translation initiation factor 2 complex [direct assay, mutant phenotype: PMID 9308967]
- TIF5 acts in regulation of translational initiation [direct assay, mutant phenotype: PMID 11331597, PMID 22851688]
- TIF5 acts in negative regulation of translational initiation [genetic interaction, mutant phenotype: PMID 20485439]
- TIF5 acts in formation of cytoplasmic translation initiation complex [direct assay: PMID 12008673]
- TIF5 acts in cytosolic ribosome assembly [mutant phenotype: PMID 11331597]
- TIF5 has protein binding; input SUI3 [physical interaction: PMID 22683627, PMID 9395514]
- TIF5 has protein-macromolecule adaptor activity [physical interaction: PMID 41944562]
- TIF5 has translation initiation factor activity [direct assay: PMID 12008673]
- TIF5 has translation initiation factor binding; input SUI1 [physical interaction: PMID 15145951]
- TIF5 has translation initiation factor binding; input TIF11 [direct assay: PMID 16380131]
- TIF5 has translation initiation factor binding [direct assay: PMID 15145951, PMID 22683627]
- TIF5 has translation initiation factor binding; input TIF4632 [physical interaction: PMID 22851688]
- TIF5 has zinc ion binding [automatically integrated combinatorial: PMID 30358795]
Other statements:
- TIF5 (part of eukaryotic 48S preinitiation complex) [direct assay: PMID 17242201]
- TIF5 (part of multi-eIF complex) [direct assay: PMID 11018020]
- TIF5 (part of multi-eIF complex) [direct assay: PMID 15838098]